Reaction: a proteinogenic amino acid + RCTR1 = RCTR2 + an alpha-(gamma-L-glutamyl)-L-amino acid
Not balanced or not checked.
Compounds:
- a proteinogenic amino acid (MNXM1075; metacycM:Amino-Acids-20), C2H4NO2*, charge 0, SMILES [*][C@H]([NH3+])C(=O)[O-]
- RCTR1 (MNXM1130513; metacycM:CPD-25493), C32H45N3O10S, charge -2, SMILES CC/C=C\C[C@H](O)/C=C/C=C\C=C\C=C\[C@@H](SC[C@H](NC(=O)CC[C@H]([NH3+])C(=O)[O-])C(=O)NCC(=O)[O-])[C@@H](O)C/C=C\CCC(=O)[O-]
- RCTR2 (MNXM1130514; metacycM:CPD-25494), C27H39N2O7S, charge -1, SMILES CC/C=C\C[C@H](O)/C=C/C=C\C=C\C=C\[C@@H](SC[C@H]([NH3+])C(=O)NCC(=O)[O-])[C@@H](O)C/C=C\CCC(=O)[O-]
- an alpha-(gamma-L-glutamyl)-L-amino acid (MNXM730664; chebi:71304), C7H10N2O5*, charge -1, SMILES [*][C@H](NC(=O)CC[C@H]([NH3+])C(=O)[O-])C(=O)[O-]

The same reaction in each source database:
- MetaCyc: RCTR1 + a proteinogenic amino acid => RCTR2 + an alpha-(gamma-L-glutamyl)-L-amino acid

Names: gamma-glutamyltransferase
EC numbers: 2.3.2.2 (gamma-glutamyltransferase)
Source identifiers: MetaCyc RXN-23017
MetaNetX MNXR199712
